# FMNL2 (formin like 2)

Organism: Homo sapiens
Source: PhosphoSitePlus regulatory sites

Modified sites with a known effect (3):
- T202 phosphorylation: HSALRYNtLPSRRTL | process: cytoskeletal reorganization | note: spine development | PMID 25456499
- S1016 phosphorylation: MEQQDPKsPSHKSKR | function: intracellular localization | process: cell cycle regulation; cell adhesion, induced; cytoskeletal reorganization | PMID 29930204
- S1072 phosphorylation: ARTAKRGsRFFCEPV | function: receptor internalization, induced | note: integrin beta 1 internalization | PMID 31751425

Protein type: Cytoskeletal
UniProt: Q96PY5-3
